Pathway figure: The possible mechanisms of celecoxib-induced antitumor effect
Paper: Celecoxib inhibits insulin-like growth factor 1 induced growth and invasion in non-small cell lung cancer. CHEN-HUI LIU, et al. Oncol Lett. 2013 Jun;5(6):1943-1947. PMC3701083, F5

Caption: The possible mechanisms of celecoxib-induced antitumor effect. Celecoxib suppresses phosphorylation of insulin-like growth factor 1 receptor (IGF-1R), upregulates the expression of IGF binding protein 3 (IGFBP-3) and downregulates the AKT signaling pathway.
